A drug

Properties
Formula: C11H16N2O3
Exact mass: 224.1161
Mol weight: 224.26

Efficacy
Sedative-hypnotic

Interactions
Drug interaction

Class
Neuropsychiatric agent
DG01837  Barbiturate sedative-hypnotics

The drug described above: Vinbarbital (INN)
KEGG drug D07322

Classification
Anatomical Therapeutic Chemical (ATC) classification > N NERVOUS SYSTEM > N05 PSYCHOLEPTICS > N05C HYPNOTICS AND SEDATIVES > N05CA Barbiturates, plain > N05CA09 Vinbarbital
Drug groups > Neuropsychiatric agent > DG01837  Barbiturate sedative-hypnotics

Comment
Barubiturates
ATC code: N05CA09

Cross-references
CAS: 125-42-8
PubChem: 51091659
LigandBox: D07322
NIKKAJI: J5.372D
